# amarogentin
Type: natural product

Targets:
- TAS2R30 [TAS2R30] (agonist; pEC50 6.4; human; PMID 26406243)
- TAS2R43 [TAS2R43] (agonist; pEC50 4.1; human; PMID 20022913)
- TAS2R46 [TAS2R46] (agonist; pEC50 4.2; human; PMID 26406243)
- TAS2R50 [TAS2R50] (agonist; human; PMID 19817411)